# HGS
Type: protein
Organism: Homo sapiens
Identifier: O14964
Protein name: Hepatocyte growth factor-regulated tyrosine kinase substrate

Curated causal relations that act on it:
- EGFR (Epidermal growth factor receptor) up-regulates HGS by phosphorylation at Tyr329 (IDPELARyLNRNYWE).
  Evidence (PMID 12953068; Homo sapiens): We have analysed hrs phosphorylation in response to epidermal growth factor (egf) stimulation and show that the evolutionary conserved tyrosines y329 and y334 provide the principal phosphorylation sitesover-expression of wild-type hrs or a double mutant, y329/334f, defective in egf-dependent phosphorylation, substantially retard egf receptor (egfr) degradation
- EGFR (Epidermal growth factor receptor) up-regulates the activity of HGS by phosphorylation at Tyr334 (ARYLNRNyWEKKQEE).
  Evidence (PMID 12953068; Homo sapiens): We have analysed hrs phosphorylation in response to epidermal growth factor (egf) stimulation and show that the evolutionary conserved tyrosines y329 and y334 provide the principal phosphorylation sitesover-expression of wild-type hrs or a double mutant, y329/334f, defective in egf-dependent phosphorylation, substantially retard egf receptor (egfr) degradation
- SH3RF1 (E3 ubiquitin-protein ligase SH3RF1) down-regulates the quantity of HGS by ubiquitination.
  Evidence (PMID 16084064; Homo sapiens): Importantly, ubiquitination of Hrs mediated by POSH caused the reduction of Hrs level via the ubiquitin-proteasome pathway.